Pathway figure: The lipoate-requiring enzymes
Paper: Assembly of Lipoic Acid on Its Cognate Enzymes: an Extraordinary and Essential Biosynthetic Pathway. John E. Cronan. Microbiol Mol Biol Rev. 2016 Jun;80(2):429-450. PMC4867368, F3

Caption: The lipoate-requiring enzymes. (A) The general 2-oxoacid dehydrogenase reaction. ThDP, thiamine diphosphate. (B) The glycine cleavage system (GCV, called glycine decarboxylase in plants). The synthesis of serine from N5,N10-methylene-tetrahydrofolate and a second molecule of glycine by serine hydroxymethyl transferase (SHMT) is not part of the glycine cleavage system but plays an important role in some organisms and may be a key factor in the first role of lipoic acid in metabolism. The E2 subunit of the 2-oxoacid dehydrogenases and the L protein of the glycine cleavage system are the same protein. (C) Structure of the LD of Bacillus stearothermophilus PDH E2 subunit (PDB code 1LAB).
